ATG9A: innate immunity interactions
Curated in InnateDB. Organism: Homo sapiens.

- Complex of 22 interactors (physical association). anti tag coimmunoprecipitation, epithelial cell, embryonic kidney cell line, PMID 21903422